Fibrinogen gamma-B chain (gene FGG, UniProt P12799, HMDBP13517); also called Gamma'

Organism: Bos taurus
Specific function: Together with fibrinogen alpha (FGA) and fibrinogen beta (FGB), polymerizes to form an insoluble fibrin matrix. Has a major function in hemostasis as one of the primary components of blood clots. In addition, functions during the early stages of wound repair to stabilize the lesion and guide cell migration during re-epithelialization. Was originally thought to be essential for platelet aggregation, based on in vitro studies using anticoagulated blood. However, subsequent studies have shown that it is not absolutely required for thrombus formation in vivo. Enhances expression of SELP in activated platelets via an ITGB3-dependent pathway. Maternal fibrinogen is essential for successful pregnancy. Fibrin deposition is also associated with infection, where it protects against IFNG-mediated hemorrhage. May also facilitate the antibacterial immune response via both innate and T-cell mediated pathways.
Domains: Fib_alpha (PF08702), Fibrinogen_C (PF00147)

Pathways:
Complement and coagulation cascades (map04610); Coronavirus disease - COVID-19 (map05171); Neutrophil extracellular trap formation (map04613); Platelet activation (map04611); Staphylococcus aureus infection (map05150)

Associated metabolites:
Fibrin

Gene Ontology:
Biological process: protein polymerization; cell-matrix adhesion; platelet aggregation; blood coagulation, fibrin clot formation
Cellular component: extracellular space; fibrinogen complex; collagen-containing extracellular matrix
Molecular function: metal ion binding; receptor binding

References:
PMID 2771651, PMID 836881, PMID 11946783, PMID 10618375, PMID 11593005